Pathway: protoporphyrin-IX biosynthesis
Organism: Shewanella loihica (strain ATCC BAA-1088 / PV-4)

Class: Porphyrin-containing compound metabolism

Sub-pathway: 5-aminolevulinate from L-glutamyl-tRNA(Glu)
Step 1 of 2: Glutamyl-tRNA reductase, gene hemA (Shew_2913), UniProt A3QH31, EC 1.2.1.70
  (S)-4-amino-5-oxopentanoate + tRNA(Glu) + NADP(+) = L-glutamyl-tRNA(Glu) + NADPH + H(+) [RHEA:12344]
  Function: Catalyzes the NADPH-dependent reduction of glutamyl-tRNA(Glu) to glutamate 1-semialdehyde (GSA).
  Evidence for the pathway: by sequence model
Step 2 of 2: Glutamate-1-semialdehyde 2,1-aminomutase, gene hemL (Shew_1012), UniProt A3QBN5, EC 5.4.3.8
  (S)-4-amino-5-oxopentanoate = 5-aminolevulinate [RHEA:14265]
  Cofactors: pyridoxal 5'-phosphate
  Location: Cytoplasm
  Evidence for the pathway: by sequence model

Sub-pathway: coproporphyrinogen-III from 5-aminolevulinate
Step 4 of 4: Uroporphyrinogen decarboxylase, gene hemE (Shew_3422), UniProt A3QIJ0, EC 4.1.1.37
  uroporphyrinogen III + 4 H(+) = coproporphyrinogen III + 4 CO2 [RHEA:19865]
  Location: Cytoplasm
  Evidence for the pathway: by sequence model
